# WWC3
Organism: Homo sapiens
Identifier: Q9ULE0
Protein name: Protein WWC3

Regulation collected from pathway and interaction resources:
AR (Androgen receptor) regulates transcription of WWC3 [HTRIdb; PMID 20610535]
FOXP3 (Forkhead box protein P3) regulates transcription of WWC3 [HTRIdb; PMID 20554955]

Intercellular roles and location: intracellular